Molecular Targets and Signaling Pathways of microRNA-122 in Hepatocellular Carcinoma
Molecular Targets and Signaling Pathways of microRNA-122 in Hepatocellular Carcinoma. Kwang-Hoon Chun. Pharmaceutics. 2022 Jul;14(7):1380. PMC9316959, F6

Regulation of glucose metabolism by miR-122 in hepatocellular carcinoma. miR-122 targets ALDOA and PKM2 in the glycolysis pathway. ALDOA is one of the key regulators in hepatocellular carcinoma (HCC) development, wherein its levels increase under hypoxic conditions in HCC cells. PKM2 is responsible for aerobic glycolysis, which is a prominent characteristic of cancer cells. PPP is activated in cancer cells, and G6PC is the enzyme that catalyzes the rate-determining step in the activation of PPP. CS catalyzes the biosynthesis of citrate, which is a key enzyme in fatty acid synthesis in HCC. G6PC3 is one of the isotypes of G6P that produces glucose from glucose 6-phosphate in the gluconeogenesis pathway. GYS1 mediates the synthesis of glycogen. Although G6PC3 and GYS1 are direct targets of miR-122 in HCC, the functional link of these enzymes to HCC is not clear yet.

Text mining of the figure suggests these Homo sapiens genes: G6PD, ALDOA, GAPDH, G6PC3, CS, GYS1
Text mining of the figure suggests these Mus musculus genes: Hk, Aldoa, Gapdh, G6pc3, Cs, Gys1
